SDH-mABC1-PIC-ANT-ATPase complex
Organism: Rattus norvegicus
Source: CORUM 5.0

Subunits:
1. Abcb8
2. Atp5f1a
3. Sdha
4. Sdhb
5. Slc25a3
6. Slc25a4